5-phospho-alpha-D-ribose 1-diphosphate biosynthesis in Deinococcus radiodurans (strain ATCC 13939 / DSM 20539 / JCM 16871 / CCUG 27074 / LMG 4051 / NBRC 15346 / NCIMB 9279 / VKM B-1422 / R1)

Class: Metabolic intermediate biosynthesis

Sub-pathway: 5-phospho-alpha-D-ribose 1-diphosphate from D-ribose 5-phosphate (route I)
Step 1 of 1: Ribose-phosphate pyrophosphokinase, gene prs (DR_1456), UniProt Q9RUD2, EC 2.7.6.1
  D-ribose 5-phosphate + ATP = 5-phospho-alpha-D-ribose 1-diphosphate + AMP + H(+) [RHEA:15609]
  Cofactors: Mg(2+)
  Location: Cytoplasm
  Evidence for the pathway: by sequence model
